EC 1.14.14.122: oryzalexin E synthase (BRENDA)
BRENDA pathways: diterpene phytoalexins precursors biosynthesis
MetaCyc pathways: oryzalexin D and E biosynthesis

Protein in Oryza sativa: studied in [Wu 2013]
Natural substrates and products in Oryza sativa: ent-sandaracopimaradien-3beta-ol + [reduced NADPH-hemoprotein reductase] + O2 -> oryzalexin E + [oxidized NADPH-hemoprotein reductase] + H2O [Wu 2013]
Names used in Oryza sativa: CYP76M6 [Wu 2013]

References:
[Wu 2013] Wu, Y.; Wang, Q.; Hillwig, M.; Peters, R. Picking sides: Distinct roles for CYP76M6 and CYP76M8 in rice oryzalexin biosynthesis (2013), Biochem. J., 454, 209-216.